Organism: Homo sapiens
Source: Almen2009, classes

Members (6):
CERS1, CERS4, CERS5, TRAM1, TRAM1L1, TRAM2

Category: LASS;Other